Tfdp1 (MGI:MGI:101934)
Organism: Mus musculus
Type: Gene Ontology causal activity model

Annotated activities:
- Tfdp1 has DNA-binding transcription factor activity [PMID 14667810]
- Tfdp1 has cis-regulatory region sequence-specific DNA binding; input Dhfr [PMID 15448153]
- Tfdp1 acts causally upstream of or within anoikis [PMID 14667810]
- Tfdp1 acts causally upstream of or within regulation of DNA-templated transcription [PMID 14667810]
- Tfdp1 acts causally upstream of or within positive regulation of DNA-templated transcription [PMID 11331592]
- Tfdp1 acts causally upstream of or within positive regulation of transcription by RNA polymerase II [PMID 7797074]
- Tfdp1 acts causally upstream of or within regulation of DNA biosynthetic process [PMID 15448153]
- Tfdp1 acts causally upstream of or within epidermis development (results in development of epidermis) [PMID 15448153]
- Tfdp1 has protein binding; input Sertad1 [PMID 11331592]
- Tfdp1 has protein binding; input E2f1 [PMID 15448153]
- Tfdp1 has protein binding; input E2f2 [PMID 15448153]
- Tfdp1 has protein binding; input E2f5 [PMID 15448153]
- Tfdp1 has protein binding; input E2f4 [PMID 15448153]
- Tfdp1 has protein binding; input Sertad2 [PMID 11331592]
- Tfdp1 has protein binding; input E2f3 [PMID 15448153]
Other statements:
- Tfdp1 (located in nucleus) [PMID 10082561]
- Tfdp1 (part of transcription regulator complex) [PMID 10082561]